Hemistepsin A-induced cytotoxicity in A549 cells
Hemistepsin A induces apoptosis by modulating the reactive oxygen species-dependent PI3K/Akt signaling pathway in human lung carcinoma A549 cells. So Young Kim, et al. Korean J Physiol Pharmacol. 2025 Sep 1;29(5). PMC12381808, F7

The anticancer effect of hemistepsin A is achieved at least by the induction of excessive mitochondrial ROS generation-mediated mitochondrial dysfunction and inactivation of the PI3K/Akt signaling pathway. ROS, reactive oxygen species; PI3K, phosphatidylinositol 3-kinase; Akt, protein kinase B; NAC, N-acetyl-L-cysteine; MMP, mitochondrial membrane potential; IAP, inhibitor of apoptosis protein; PARP, poly(ADP-ribose) polymerase

Candidate Homo sapiens genes, from OCR of the figure and alias matching: XK, NLRP1, PIK3CA, PIK3CB, PIK3CD, PIK3CG, PIK3R3, PIK3R4, PIK3R5, PIK3R6, PIK3R1, PIK3R2, BCL2, MMP1, MMP2, MMP3, MMP7, MMP8, MMP9, MMP10, MMP11, MMP12, MMP13, MMP14, MMP15, MMP16, MMP17, MMP19, MMP20, MMP21, MMP23B, MMP24, MMP25, MMP26, MMP27, MMP28, BAX, AKT1, AKT2, AKT3, PARP1, COL11A2, PARP2, PARP3, PARP4, PARP6, PARP8, PARP9, PARP10, PARP11, PARP12, PARP14, PARP15, PARP16, TNKS, TNKS2, TIPARP
